Organism: Yersinia pseudotuberculosis serotype O:3 (strain YPIII)

Sub-pathway: 2-hydroxy-3-oxobutyl phosphate from D-ribulose 5-phosphate
Step 1 of 1: 3,4-dihydroxy-2-butanone 4-phosphate synthase, gene ribB (YPK_0649), UniProt B1JM30, EC 4.1.99.12
  D-ribulose 5-phosphate = (2S)-2-hydroxy-3-oxobutyl phosphate + formate + H(+) [RHEA:18457]
  Cofactors: Mg(2+), Mn(2+)
  Evidence for the pathway: by sequence model

Sub-pathway: riboflavin from 2-hydroxy-3-oxobutyl phosphate and 5-amino-6-(D-ribitylamino)uracil
Step 1 of 2: 6,7-dimethyl-8-ribityllumazine synthase, gene ribH (YPK_3257), UniProt B1JIE2, EC 2.5.1.78
  (2S)-2-hydroxy-3-oxobutyl phosphate + 5-amino-6-(D-ribitylamino)uracil = 6,7-dimethyl-8-(1-D-ribityl)lumazine + phosphate + 2 H2O + H(+) [RHEA:26152]
  Function: Catalyzes the formation of 6,7-dimethyl-8-ribityllumazine by condensation of 5-amino-6-(D-ribitylamino)uracil with 3,4-dihydroxy-2-butanone 4-phosphate. This is the penultimate step in the biosynthesis of riboflavin.
  Evidence for the pathway: by sequence model

Pathway: riboflavin biosynthesis (cofactor biosynthesis) in Yersinia pseudotuberculosis serotype O:3 (strain YPIII).
